MNXR142101: R06631

Reaction: pyridoxal 5'-phosphate (MNXM161) + dTDP-3-amino-2,3,6-trideoxy-D-threo-hexopyranos-4-ulose (MNXM7328) = dTDP-2,6-dideoxy-D-glycero-hex-2-enos-4-ulose (MNXM162672) + H(+) (MNXM1) + pyridoxamine 5'-phosphate (MNXM366)
Mass and charge balanced.
Compounds:
- pyridoxal 5'-phosphate (MNXM161; chebi:597326), C8H8NO6P, charge -2, SMILES CC1=C(O)C(C=O)=C(COP(=O)([O-])[O-])C=N1
- dTDP-3-amino-2,3,6-trideoxy-D-threo-hexopyranos-4-ulose (MNXM7328; chebi:32332), C16H25N3O13P2, charge 0, SMILES CC1=CN([C@H]2C[C@H](O)[C@@H](COP(=O)(O)OP(=O)(O)O[C@@H]3C[C@@H](N)C(=O)[C@@H](C)O3)O2)C(=O)NC1=O
- dTDP-2,6-dideoxy-D-glycero-hex-2-enos-4-ulose (MNXM162672; chebi:88119), C16H20N2O14P2, charge -2, SMILES CC1=CN([C@H]2C[C@H](O)[C@@H](COP(=O)([O-])OP(=O)([O-])O[C@@H]3C=C(O)C(=O)[C@@H](C)O3)O2)C(=O)NC1=O
- H(+) (MNXM1; mnx:PROTON), H, charge 1, SMILES [H+]
- pyridoxamine 5'-phosphate (MNXM366; chebi:58451), C8H12N2O5P, charge -1, SMILES CC1=C(O)C(C[NH3+])=C(COP(=O)([O-])[O-])C=N1

The same reaction in each source database:
- ModelSEED rxn04480 (R06631): Pyridoxamine phosphate + dTDP 1-ester with (6R)-5,6-dihydro-4-hydroxy-6-methyl-5-oxo-2H-pyran = Pyridoxal phosphate + dTDP-3-amino-2,3,6-trideoxy-D-threo-hexopyranos-4-ulose
